Organism: Escherichia coli str. K-12 substr. MG1655
Source: RegPrecise 3
Regulator type: Transcription factor
Regulation mode: repressor
Size: 12 genes in 2 operons
Method: comparative genomics reconstruction; positions are relative to the first gene's start codon

Regulated operons:
Operon paaA-paaB-paaC-paaD-paaE-paaF-paaG-paaH-paaI-paaJ-paaK
  Sites: TGTTTC-(28)-GAATCA at -270 (score 7.4); TGATTC-(27)-GAATCG at -52 (score 8)
  paaA (b1388): Phenylacetic acid degradation protein paaA
  paaB (b1389): Phenylacetic acid degradation protein paaB
  paaC (b1390): Phenylacetic acid degradation protein paaC
  paaD (b1391): Phenylacetic acid degradation protein paaD
  paaE (b1392): Probable phenylacetic acid degradation NADH oxidoreductase paaE (EC 1.-.-.-)
  paaF (b1393): Probable enoyl-CoA hydratase paaF (EC 4.2.1.17)
  paaG (b1394): Probable enoyl-CoA hydratase paaG (EC 4.2.1.17)
  paaH (b1395): 3-hydroxyacyl-CoA dehydrogenase PaaH (EC 1.1.1.-)
  paaI (b1396): Phenylacetic acid degradation protein paaI
  paaJ (b1397): Acetyl-CoA acetyltransferase (EC 2.3.1.9); Beta-ketoadipyl CoA thiolase (EC 2.3.1.-)
  paaK (b1398): Phenylacetate-coenzyme A ligase (EC 6.2.1.30)
Operon paaZ
  Sites: CGATTC-(27)-GAATCA at -271 (score 7.4); TGATTC-(28)-GAAACA at -54 (score 7.4)
  paaZ (b1387): Aldehyde dehydrogenase (EC 1.2.1.3), PaaZ

Regulon: PaaX regulon
Biological process: Phenylacetic acid degradation
Effector: Phenylacetyl-CoA
Regulator family: [Other]
Regulator locus tag: b1399
Regulog: PaaX - Enterobacteriales
